thiomuracin biosynthetic gene cluster from Thermobispora bispora DSM 43833 (MIBiG BGC0001860)

Organism: Thermobispora bispora DSM 43833 (NCBI taxon 469371)
Biosynthetic class: ribosomal, RiPP (RiPP type Thiopeptide)
Locus: CP001874.1, positions 604806-621192. Evidence linking the locus to the compound: Enzymatic assays
Annotation: completeness complete, quality questionable.

Compounds
- thiomuracin: C62H55N15O13S6, 1409.2428 Da; SMILES O=C1C2=CSC(C3=C(C4=CSC(C5=CSC([C@@H](NC([C@H](CC6=CC=C(O)C=C6)NC(C7=CSC([C@H]([C@H](O)C8=CC=CC=C8)NC(C9=C(C)SC([C@H](CC(N)=O)N1)=N9)=O)=N7)=O)=O)[C@H](C)C%10CO%10)=N5)=N4)N=C(C%11=NC(C(NC(C(NC(C(N[C@@H](C)C(O)=O)=O)=C)=O)=C)=O)=CS%11)C=C3)=N2; bioactivity: antibacterial; structure evidence: NMR; Mass spectrometry

Genes, in cluster order
- Tbis_0545 (ADG87272.1; 404 aa, - strand): Coproporphyrinogen dehydrogenase. predicted role: biosynthetic; domains PF04055; EC 1.3.99.22
- Tbis_0546 (ADG87273.1; 390 aa, - strand): cytochrome P450. predicted role: biosynthetic, additional; domains p450
- Tbis_0547 (ADG87274.1; 406 aa, - strand): cytochrome P450. predicted role: biosynthetic, additional; domains p450
- Tbis_0548 (ADG87275.1; 229 aa, - strand): transcriptional regulator, TetR family
- Tbis_0549 (ADG87276.1; 49 aa, + strand): hypothetical protein
- Tbis_0550 (ADG87277.1; 858 aa, + strand): Lantibiotic dehydratase domain protein. predicted role: biosynthetic; domains Lant_dehydr_N
- Tbis_0551 (ADG87278.1; 298 aa, + strand): hypothetical protein. predicted role: biosynthetic; domains Lant_dehydr_C
- Tbis_0552 (ADG87279.1; 358 aa, + strand): hypothetical protein. predicted role: biosynthetic; domains Lant_dehydr_C
- Tbis_0553 (ADG87280.1; 458 aa, + strand): conserved hypothetical protein. predicted role: biosynthetic; domains PF00881
- Tbis_0554 (ADG87281.1; 627 aa, + strand): protein of unknown function DUF181. predicted role: biosynthetic; domains Thiopeptide_F_RRE, Heterocycloanthracin_C_RRE, YcaO
- Tbis_0555 (ADG87282.1; 657 aa, + strand): protein of unknown function DUF181. predicted role: biosynthetic; domains YcaO, TIGR03604
- Tbis_0556 (ADG87283.1; 442 aa, + strand): amidohydrolase. predicted role: biosynthetic, additional

References: PMID 26675417, PMID 27700071, PMID 28301141, PMID 29158402, PMID 29190095